# Ptger2, prostaglandin E receptor 2 (subtype EP2) (Mus musculus)

Lipid-related gene in the LIPID MAPS Proteome Database (LMP000802). Gene ID 19217. UniProt Q543A9.

Synonyms: EP2; Ptgerep2
Map Location: 14 C1 14 22.68 cM
Similarity: Belongs to the G-protein coupled receptor 1 family.
GO function: prostaglandin E receptor activity (IEA)
GO process: regulation of cell proliferation (IGI); response to lipopolysaccharide (IMP)
GO component: integral component of membrane (IEA)
Domains: G protein-coupled receptor, rhodopsin-like; GPCR, rhodopsin-like, 7TM; Prostanoid EP2 receptor; Prostanoid receptor